A KEGG organism pathway
Organism: Homo sapiens (human) (Eukaryotes > Animals > Mammals > Primates)

## Interactions and regulation
- Key: -> activation, -| inhibition, => induced expression, =| repressed expression, --- binding, -+- dissociation, ..> indirect effect, -/- lost interaction, ... state change.
- CUBN --- AMN
- Cyanocobalamin/Methylcobalamin/Cobamide coenzyme --- the complex of CBLIF + CUBN
- CBLIF --- Cyanocobalamin/Methylcobalamin/Cobamide coenzyme
- CBLIF -+- Cyanocobalamin/Methylcobalamin/Cobamide coenzyme
- Cyanocobalamin/Methylcobalamin/Cobamide coenzyme --- MMACHC
- TCN2 --- Cyanocobalamin/Methylcobalamin/Cobamide coenzyme
- Retinol --- RBP2

## Genes
- SLC19A2 (10560): solute carrier family 19 member 2 [K14610]
- SLC46A1 (113235): solute carrier family 46 member 1 [K14613]
- SLC52A3 (113278): solute carrier family 52 member 3 [K14620]
- PLB1 (151056): phospholipase B1 [K14621; EC 3.1.1.4, 3.1.1.5]
- AWAT2 (158835): acyl-CoA wax alcohol acyltransferase 2 [K11156; EC 2.3.1.75, 2.3.1.76]
- FOLH1 (2346): folate hydrolase 1 [K14592; EC 3.4.17.21]
- MMACHC (25974): metabolism of cobalamin associated C [K14618; EC 1.16.1.6, 2.5.1.151]
- CBLIF (2694): cobalamin binding intrinsic factor [K14615]
- APOA1 (335): apolipoprotein A1 [K08757]
- APOA4 (337): apolipoprotein A4 [K08760]
- APOB (338): apolipoprotein B [K14462]
- ABCC1 (4363): ATP binding cassette subfamily C member 1 (ABCC1 blood group) [K05665; EC 7.6.2.3]
- PNLIP (5406): pancreatic lipase [K14073; EC 3.1.1.3]
- LMBRD1 (55788): LMBR1 domain containing 1 [K14617]
- ABCD4 (5826): ATP binding cassette subfamily D member 4 [K05678; EC 7.6.2.8]
- RBP2 (5948): retinol binding protein 2 [K14622]
- SLC19A1 (6573): solute carrier family 19 member 1 [K14609]
- BTD (686): biotinidase [K01435; EC 3.5.1.12]
- TCN2 (6948): transcobalamin 2 [K14619]
- CUBN (8029): cubilin [K14616]
- SLC19A3 (80704): solute carrier family 19 member 3 [K14610]
- AMN (81693): amnion associated transmembrane protein [K18259]
- SLC5A6 (8884): solute carrier family 5 member 6 [K14386]
- LRAT (9227): lecithin retinol acyltransferase [K00678; EC 2.3.1.135]
- SCARB1 (949): scavenger receptor class B member 1 [K13885]
- SLC23A1 (9963): solute carrier family 23 member 1 [K14611]

## Compounds on the reference map, across all species
NAD+; CoA; FAD; Pyridoxal phosphate; FMN; Thiamin diphosphate; Ascorbate; H+; Biotin; Nicotinamide; Fatty acid; Cholesterol; Cobamide coenzyme; Pyridoxal; Riboflavin; Retinal; Thiamine; Triacylglycerol; Retinol; Folate; Pyridoxamine; Pyridoxamine phosphate; 1-Acyl-sn-glycerol 3-phosphate; Menaquinone; Pantothenate; Sodium cation; Bile salt; 1-Acylglycerol; Phylloquinone; Retinyl ester; beta-Carotene; 2-Acylglycerol; alpha-Tocopherol; Cholesterol ester; Cyanocobalamin; Menadione; Vitamin D3; Biocytin; Methylcobalamin; Hydroxocobalamin; dl-alpha-Tocopherol nicotinate; alpha-Tocopherol acetate

This pathway is Vitamin digestion and absorption - Homo sapiens (human).
KEGG pathway hsa04977
Class: Organismal Systems > Digestive system

Vitamins are a diverse and chemically unrelated group of organic substances that share a common feature of being essential for normal health and well-being. They catalyze numerous biochemical reactions. Because humans and other mammals cannot synthesize these compounds (except for some synthesis of niacin), they must obtain them from exogenous sources via intestinal absorption. Vitamins are classified based on their solubility in water or fat. Most of the water-soluble vitamins are transported across the small intestinal membrane by carrier-mediated mechanisms, but vitamin B12, cobalamin, is transported by a receptor-mediated mechanism. Intestinal absorption of fat-soluble vitamins requires all of the processes needed for fat absorption. After digestion, these vitamins and the products of pancreatic hydrolysis of triglycerides (TG) are emulsified by bile salts to form mixed micelles which are taken up by intestinal enterocytes and incorporated into chylomicrons (CM). CM are then secreted into the lymphatic system, and finally moves into the plasma.

## Network elements
- Cobalamin (Vitamin B12) absorption (N01806): R-Cbl -- CBLIF -- CUBAM -> (R-Cbl+CBLIF)+CUBAM -> R-Cbl(endosome)+CBLIF

## Related pathways
- Lysosome; Endocytosis; Fat digestion and absorption; Bile secretion; Cobalamin transport and metabolism

## References
- Said HM and Mohammed ZM. Intestinal absorption of water-soluble vitamins: an update. Curr Opin Gastroenterol 22:140-6 (2006) doi:10.1097/01.mog.0000203870.22706.52
- Basu TK and Donaldson D. Intestinal absorption in health and disease: micronutrients. Best Pract Res Clin Gastroenterol 17:957-79 (2003) doi:10.1016/S1521-6918(03)00084-2
- Said HM. Recent advances in carrier-mediated intestinal absorption of water-soluble vitamins. Annu Rev Physiol 66:419-46 (2004) doi:10.1146/annurev.physiol.66.032102.144611
- Reidling JC et al. Developmental maturation of intestinal and renal thiamin uptake: studies in wild-type and transgenic mice carrying human THTR-1 and 2 promoters. J Cell Physiol 206:371-7 (2006) doi:10.1002/jcp.20492
- Fujimura M et al. Functional characteristics of the human ortholog of riboflavin transporter 2 and riboflavin-responsive expression of its rat ortholog in the small intestine indicate its involvement in riboflavin absorption. J Nutr 140:1722-7 (2010) doi:10.3945/jn.110.128330
- Said HM. Cell and molecular aspects of human intestinal biotin absorption. J Nutr 139:158-62 (2009) doi:10.3945/jn.108.092023
- Green R. Ins and outs of cellular cobalamin transport. Blood 115:1476-7 (2010) doi:10.1182/blood-2009-12-254037
- Kosa M et al. Vitamin B12 (Cobalamin): Its Fate from Ingestion to Metabolism with Particular Emphasis on Diagnostic Approaches of Acquired Neonatal/Infantile Deficiency  Detected by Newborn Screening. Metabolites 12:metabo12111104 (2022) doi:10.3390/metabo12111104
- Zhao R et al. Membrane transporters and folate homeostasis: intestinal absorption and transport into systemic compartments and tissues. Expert Rev Mol Med 11:e4 (2009) doi:10.1017/S1462399409000969
- Hediger MA. New view at C. Nat Med 8:445-6 (2002) doi:10.1038/nm0502-445
- Harrison EH and Hussain MM. Mechanisms involved in the intestinal digestion and absorption of dietary vitamin A. J Nutr 131:1405-8 (2001) doi:10.1093/jn/131.5.1405
- Blomhoff R and Blomhoff HK. Overview of retinoid metabolism and function. J Neurobiol 66:606-30 (2006) doi:10.1002/neu.20242
- Lemaire-Ewing S et al. Vitamin E transport, membrane incorporation and cell metabolism: Is alpha-tocopherol in lipid rafts an oar in the lifeboat? Mol Nutr Food Res 54:631-40 (2010) doi:10.1002/mnfr.200900445
- Shearer MJ and Newman P. Metabolism and cell biology of vitamin K. Thromb Haemost 100:530-47 (2008) doi:10.1160/TH08-03-0147
